SMC4 (SGD:S000004076)
Organism: Saccharomyces cerevisiae S288C
Type: Gene Ontology causal activity model

Annotated activities:
- SMC4 has chromatin binding [direct assay: PMID 11864994]
- SMC4 acts in mitotic chromosome condensation [mutant phenotype: PMID 10811823]
- SMC4 acts in mitotic sister chromatid segregation [mutant phenotype: PMID 10811823]
- SMC4 acts in rDNA chromatin condensation [mutant phenotype: PMID 10811823]
- SMC4 acts in tRNA gene clustering [mutant phenotype: PMID 18708579]
Other statements:
- SMC4 (active in chromosome (existence overlaps meiotic prophase I)) [direct assay: PMID 40987260]
- SMC4 (active in nucleolus (existence overlaps leptotene)) [direct assay: PMID 40987260]
- SMC4 (contributes to ATP hydrolysis activity) [direct assay: PMID 12719426]
- SMC4 (located in nucleus) [high throughput direct assay: PMID 22842922]
- SMC4 (part of condensin complex) [direct assay: PMID 10811823]